Cdc42se1: innate immunity interactions
Curated in InnateDB. Organism: Mus musculus.

- Cdc42se1 interacts with Irf8 (physical association; Cdc42se1 dna). chromatin immunoprecipitation array, macrophage, ascites, PMID 21731497